Piperdial
KEGG compound C09711

## Properties
Formula: C15H22O3
Exact mass: 250.1569
Mol weight: 250.3334

## Cross-references
CAS: 100288-36-6
PubChem: 11900
ChEBI: 8236
KNApSAcK: C00003174
3DMET: B03215
NIKKAJI: J181.316A
